5-Deoxodihydrokalafungin (cpd09187) in ModelSEED biochemistry

formula C16H15O5, charge -1, mass 287.0; SMILES C[C@H]1O[C@H](CC(=O)[O-])Cc2cc3cccc(O)c3c(O)c21; InChIKey BTPJFFJRDJTQIM-KCJUWKMLSA-M

Synonyms: 5-DDHK; 5-deoxy-dihydrokalafungin; 6-Deoxydihydrokalafungin; DDHK

KEGG C12435; MetaCyc CPD1A0-6112

Formed in:
- 2 H+ + (S)-DNPA => 5-Deoxodihydrokalafungin (rxn04527)
- (S)-DNPA + Donor-H2 <=> 5-Deoxodihydrokalafungin + Acceptor (rxn26495)
Consumed in:
- 5-Deoxodihydrokalafungin <=> Dihydrokalafungin (rxn04528)
- O2 + FMNH2 + 5-Deoxodihydrokalafungin => H2O + FMN + 2 H+ + Dihydrokalafungin (rxn16163, EC 1.14.14.-)
- O2 + 5-Deoxodihydrokalafungin => H2O + Dihydrokalafungin (rxn39759)
- O2 + FMNH2 + 5-Deoxodihydrokalafungin => H2O + FMN + Dihydrokalafungin dihydroquinone form (rxn43719)